MNXR169911: [amino group carrier protein]-ornithine hydrolase

Reaction: [amino-group carrier protein]-C-terminal-gamma-(L-ornithyl)-L-glutamate + H2O = [amino-group carrier protein]-C-terminal-L-glutamate + L-ornithine
Not balanced or not checked.
Compounds:
- [amino-group carrier protein]-C-terminal-gamma-(L-ornithyl)-L-glutamate (MNXM1090629; rheaG:13328)
- H2O (WATER; mnx:WATER), H2O, charge 0, SMILES [H]O[H]
- [amino-group carrier protein]-C-terminal-L-glutamate (MNXM1091287; rheaG:9693)
- L-ornithine (MNXM741175; chebi:46911), C5H13N2O2, charge 1, SMILES [NH3+]CCC[C@H]([NH3+])C(=O)[O-]
EC numbers: 3.5.1.132 ([amino group carrier protein]-ornithine hydrolase)

The same reaction in each source database:
- Rhea 52676: [amino-group carrier protein]-C-terminal-gamma-(L-ornithyl)-L-glutamate + H2O = [amino-group carrier protein]-C-terminal-L-glutamate + L-ornithine
